ModelSEED model template for microbial. Each reaction is followed by the functional roles that bring it into a model.

GDP-mannose + (GlcNAc)2(Man)1(PP-Dol)1 <=> GDP + (GlcNAc)2(Man)2(PP-Dol)1 (rxn31488; gapfilling)
4 H2O + (GlcNAc)2(Man)9(Asn)1 <=> 4 D-Mannose + (GlcNAc)2(Man)5(Asn)1 (rxn31491; gapfilling)
UDP-N-acetylglucosamine + (GlcNAc)2(Man)5(Asn)1 <=> UDP + (GlcNAc)3(Man)5(Asn)1 (rxn31492; gapfilling)
2 H2O + (GlcNAc)3(Man)5(Asn)1 <=> 2 D-Mannose + (GlcNAc)3(Man)3(Asn)1 (rxn31493; gapfilling)
GDP-mannose + (GlcNAc)2(Man)4(PP-Dol)1 <=> GDP + (GlcNAc)2(Man)5(PP-Dol)1 (rxn31715; gapfilling)
H2O + Dolichyl phosphate <=> Phosphate + Dolichol (rxn05912; conditional)
CTP + Dolichol <=> H+ + CDP + Dolichyl phosphate (rxn05920; conditional)
  requires: dolichol kinase (EC 2.7.1.108)
GDP-mannose + Dolichyl phosphate <=> GDP + Dolichyl phosphate D-mannose (rxn05918; conditional)

Name of this pathway: N-Glycan biosynthesis